HYALURONAN METABOLISM in Cricetulus griseus
Subsystem of iCHOv1, a genome-scale metabolic model of Cricetulus griseus. It holds 5 reactions and 8 genes.

reaction | equation | compartment | EC | gene rule | PMID
Beta-glucuronidase, lysosomal | H2O + Hyaluronan => D-Glucuronate + Hyaluronan degradation product 1 | lysosome | - | Gusb | -
Beta-N-acetylhexosaminidase, lysosomal | H2O + Hyaluronan degradation product 1 => N-Acetyl-D-glucosamine + Hyaluronan biosynthesis, precursor 1 | lysosome | - | (Hexa and (LOC100756663 or LOC100756951 or LOC100766960)) or Hexa or LOC100756663 or LOC100756951 or LOC100766960 | -
Beta-glucuronidase, lysosomal | 2 H2O + Hyaluronan biosynthesis, precursor 1 => N-Acetyl-D-glucosamine + D-Glucuronate | lysosome | - | Gusb | -
Hyaluronan synthase | UDP-N-acetyl-D-glucosamine [cytosol] + UDP-D-glucuronate [cytosol] => 2 H+ [cytosol] + Hyaluronan biosynthesis, precursor 1 [extracellular space] + 2 UDP [cytosol] | several | - | Has2 or Has3 or 103162307 | -
Hyaluronan synthase | Hyaluronan biosynthesis, precursor 1 [extracellular space] + UDP-N-acetyl-D-glucosamine [cytosol] + UDP-D-glucuronate [cytosol] => 2 H+ [cytosol] + Hyaluronan [extracellular space] + 2 UDP [cytosol] | several | - | Has2 or Has3 or 103162307 | -